Corynebacterium tuberculostearicum strain DSM 44922 (BioModels MODEL2407310001): Alanine, aspartate and glutamate metabolism
Organism: Corynebacterium tuberculostearicum
19 reactions and 23 genes.
The model assigns no subsystems; reactions are grouped by the KEGG pathway of their KEGG reaction, so a group may be only a fragment of its pathway.

- L-Alanine + H2O + Nicotinamide adenine dinucleotide -> H+ + Nicotinamide adenine dinucleotide - reduced + Ammonium + Pyruvate in the cytosol. L-alanine dehydrogenase (EC 1.4.1.1), encoded by WP_005324009.1. Rhea 18405, 18406; KEGG R00396; MetaNetX MNXR95687.
- 2-Oxoglutarate + L-Alanine <-> L-Glutamate + Pyruvate in the cytosol. L-alanine transaminase (EC 2.6.1.2), encoded by WP_179386320.1 or WP_179387070.1. Rhea 19453, 19454; KEGG R00258; MetaNetX MNXR95698.
- 2-Oxoglutarate + L-Aspartate <-> L-Glutamate + Oxaloacetate in the cytosol. Aspartate transaminase (EC 2.6.1.1), encoded by WP_179387070.1. Rhea 21824, 21825; KEGG R00355; MetaNetX MNXR96079.
- ATP + L-Glutamate + Ammonium -> ADP + L-Glutamine + H+ + Phosphate in the cytosol. Glutamine synthetase (EC 6.3.1.2), encoded by WP_150850861.1 or WP_179386748.1. Rhea 16169, 16170; KEGG R00253; MetaNetX MNXR100024.
- L-Aspartate + ATP + L-Glutamine + H2O -> AMP + L-Asparagine + L-Glutamate + H+ + Diphosphate in the cytosol. Asparagine synthase (glutamine-hydrolysing) (EC 6.3.5.4), encoded by WP_005324458.1. Rhea 12228, 12229; KEGG R00578; MetaNetX MNXR96059.
- L-Asparagine + H2O -> L-Aspartate + Ammonium in the cytosol. L-asparaginase (EC 3.5.1.1, 3.5.1.38, 3.5.5.4), encoded by I6I74_RS01270 or WP_179386952.1. Rhea 21016, 21017; KEGG R00485; MetaNetX MNXR96056.
- L-Aspartate + GTP + IMP -> N6-(1,2-Dicarboxyethyl)-AMP + GDP + 2 H+ + Phosphate in the cytosol. Adenylosuccinate synthase (EC 6.3.4.4), encoded by WP_179387036.1. Rhea 15753, 15754; KEGG R01135; MetaNetX MNXR95495.
- N6-(1,2-Dicarboxyethyl)-AMP <-> AMP + Fumarate in the cytosol. Adenylsuccinate lyase (EC 4.3.2.2), encoded by WP_005325782.1. Rhea 16853, 16854; KEGG R01083; MetaNetX MNXR95493.
- N(omega)-(L-Arginino)succinate <-> L-Arginine + Fumarate in the cytosol. Argininosuccinate lyase (EC 4.3.2.1), encoded by WP_179386461.1. Rhea 24020, 24021; KEGG R01086; MetaNetX MNXR138059.
- L-Aspartate + ATP + L-Citrulline -> AMP + N(omega)-(L-Arginino)succinate + H+ + Diphosphate in the cytosol. Argininosuccinate synthase (EC 6.3.4.5), encoded by WP_179386460.1. Rhea 10932, 10933; KEGG R01954; MetaNetX MNXR138060.
- L-Aspartate + Carbamoyl phosphate -> N-Carbamoyl-L-aspartate + H+ + Phosphate in the cytosol. Aspartate carbamoyltransferase (EC 2.1.3.2), encoded by WP_179386552.1. Rhea 20013, 20014; KEGG R01397; MetaNetX MNXR96080.
- L-Aspartate -> Fumarate + Ammonium in the cytosol. L-aspartase (EC 4.3.1.1), encoded by WP_005329649.1. Rhea 16601, 16602; KEGG R00490; MetaNetX MNXR96099.
- L-Glutamate + H2O + Nicotinamide adenine dinucleotide phosphate <-> 2-Oxoglutarate + H+ + Nicotinamide adenine dinucleotide phosphate - reduced + Ammonium in the cytosol. Glutamate dehydrogenase (NADP) (EC 1.4.1.13, 1.4.1.3, 1.4.1.4), encoded by WP_040425289.1. Rhea 11612, 11613; KEGG R00248; MetaNetX MNXR100086.
- 2 ATP + L-Glutamine + H2O + Bicarbonate -> 2 ADP + Carbamoyl phosphate + L-Glutamate + 2 H+ + Phosphate in the cytosol. Carbamoyl-phosphate synthase (glutamine-hydrolysing) (EC 6.3.5.5), encoded by WP_179386550.1 and WP_179387569.1. Rhea 18633, 18634; KEGG R00575; MetaNetX MNXR96485.
- L-Glutamine + H2O -> L-Glutamate + Ammonium in the cytosol. Glutaminase (EC 1.4.1.13, 1.4.7.1, 3.5.1.2, 3.5.1.38, 4.3.3.6, 6.3.4.2, 6.3.5.2, 6.3.5.4, 6.3.5.5), encoded by WP_179386910.1 or I6I74_RS04810. Rhea 15889, 15890; KEGG R00256; MetaNetX MNXR100030.
- L-Glutamine + H2O + 5-Phospho-alpha-D-ribose 1-diphosphate -> L-Glutamate + Diphosphate + 5-Phospho-beta-D-ribosylamine in the cytosol. Glutamine phosphoribosyldiphosphate amidotransferase (EC 2.4.2.14), encoded by WP_005325804.1. Rhea 14905, 14906; KEGG R01072; MetaNetX MNXR100287.
- 1-Pyrroline-5-carboxylate + 2 H2O + Nicotinamide adenine dinucleotide -> L-Glutamate + H+ + Nicotinamide adenine dinucleotide - reduced in the cytosol. 1-pyrroline-5-carboxylate dehydrogenase (EC 1.2.1.88, 1.5.1.12), encoded by WP_179387054.1. Rhea 16417, 16418; KEGG R00707; MetaNetX MNXR102301.
- H2O + Nicotinamide adenine dinucleotide + Succinic semialdehyde -> 2 H+ + Nicotinamide adenine dinucleotide - reduced + Succinate in the cytosol. Succinate-semialdehyde dehydrogenase (NAD) (EC 1.2.1.16, 1.2.1.24), encoded by WP_179387092.1 or WP_179387122.1. Rhea 13217, 13218; KEGG R00713; MetaNetX MNXR104540.
- H2O + Nicotinamide adenine dinucleotide phosphate + Succinic semialdehyde -> 2 H+ + Nicotinamide adenine dinucleotide phosphate - reduced + Succinate in the cytosol. Succinate-semialdehyde dehydrogenase (NADP) (EC 1.2.1.16, 1.2.1.79), encoded by WP_179387092.1 or WP_179387122.1. Rhea 13213, 13214; KEGG R00714; MetaNetX MNXR104541.

Genes: WP_005325782.1, WP_179387036.1, WP_005324009.1, WP_179386320.1, WP_179387070.1, WP_179386461.1, WP_179386460.1, I6I74_RS01270, WP_179386952.1, WP_005324458.1, WP_179386552.1, WP_005329649.1, WP_179386550.1, WP_179387569.1, WP_150850861.1, WP_179386748.1, WP_040425289.1, WP_179386910.1, I6I74_RS04810, WP_005325804.1, WP_179387054.1, WP_179387092.1, WP_179387122.1